Mechanistic aspects of the antioxidant and anti-inflammatory action of berberine
The Pathogenesis of Diabetes Mellitus by Oxidative Stress and Inflammation: Its Inhibition by Berberine. Xueling Ma, et al. Front Pharmacol. 2018;9:782. PMC6072898, F3

Mechanistic aspects of the antioxidant and anti-inflammatory action of berberine. It can be divided into three parts: Firstly, the downregulated NADPH oxidase expression and upregulated UCP and SOD could be involved in the berberine-induced suppression of oxidative stress that is likely controlled by the SIRT1/FOXO or AMPK pathways. Secondly, the antioxidant and anti-inflammatory action of berberine involves the activation of Nrf2 pathway, which further depends on the activated P38, AMPK and P13K/Akt signaling pathways. Finally, the inflammation is inhibited by berberine through the suppressed MAPK, Rho GTPase, NF-κB, and AP-1 pathways. The molecules and the pathways involved in the antioxidant activity of berberine are shown by the squared boxes/lines, while double squared boxes/dotted lines represent molecular species and pathways engaged in the anti-inflammatory activity. Additionally, the molecules and pathways shared by both antioxidant and anti-inflammatory activities of berberine are indicated by the encircled boxes. The pathways and the mechanisms that necessitate further investigations are shown by the curved bold lines. Berberine could terminate the malicious association between oxidative stress and inflammation.

Candidate Homo sapiens genes, from OCR of the figure and alias matching: SIRT1, RHO, UCP2
